Chondroitin sulfate sodium and naphazoline hydrochloride
KEGG drug D04084
Also called: Chondron napha (TN)

## Properties
Component: Chondroitin sulfate sodium, Naphazoline hydrochloride

## Efficacy
Vasoconstrictor (ophthalmic)

## Classification
Anatomical Therapeutic Chemical (ATC) classification > S SENSORY ORGANS > S01 OPHTHALMOLOGICALS > S01G DECONGESTANTS AND ANTIALLERGICS > S01GA Sympathomimetics used as decongestants > S01GA51 Naphazoline, combinations

## Comment
ATC code: S01GA51

## Cross-references
PubChem: 17398023
